cellulose degradation locus of Prevotella sp. Sc00066 (PUL0243)

Experimentally studied polysaccharide utilization locus (dbCAN-PUL).
Substrate: cellulose
Direction: degradation
Organism: Prevotella sp. Sc00066
Genome: JX424628, 13465-32307
Loci: AGH14126.1-AGH14137.1
Evidence: fosmid library screen, sequence homology analysis
PMID: 24448980
CAZyme families: GH36,GH5_38,GH94
Paper: Analysis of the bovine rumen microbiome reveals a diversity of Sus-like polysaccharide utilization loci from the bacterial phylum Bacteroidetes. 24448980, J Ind Microbiol Biotechnol. 2014 Mar;41(3):601-6. doi: 10.1007/s10295-013-1395-y. Epub 2014 Jan 22.

Several unique Sus-like polysaccharide utilization loci (PULs) were identified from bacteria resident in bovine rumen microbiomes through functional screening of a fosmid library. The loci were phylogenetically assigned to the genus Prevotella within the phylum Bacteroidetes. These findings were augmented by a bioinformatic re-evaluation of ruminal Prevotella genomes, revealing additional loci not previously reported in the literature. Analysis of Bacteroidales-affiliated genomes reconstructed from a bovine rumen metagenome in a previous study further expanded the diversity of Sus-like PULs resident in this microbiome. Our findings suggest that Sus-like systems represent an important mechanism for degradation of a range of plant-derived glycans in ruminants.

Genes in order:

AGH14126.1, 1-2691 (+): transcription factor, HTH_AraC,HTH_AraC,DBD-SUPERFAMILY + 0036286,DBD-SUPERFAMILY + 0035607
AGH14127.1, 2879-4060 (+): CAZyme, GH5_4
AGH14128.1, 4139-4906 (+): CAZyme, GH5_38
AGH14129.1, 4903-5262 (+): hypothetical protein
AGH14130.1, 5366-7906 (+): CAZyme, GH94
AGH14131.1, 7911-9251 (+): transporter, TC 2.A.2.3.4
AGH14132.1, 9286-12459 (+): transporter, TC 1.B.14.6.2
AGH14133.1, 12474-14225 (+): transporter, TC 8.A.46.2.2
AGH14134.1, 14266-15588 (+): hypothetical protein
AGH14135.1, 15751-16254 (+): hypothetical protein
AGH14136.1, 16279-16518 (+): hypothetical protein
AGH14137.1, 16678-18843 (+): CAZyme, GH36